# Susoctocog alfa (INN)
KEGG drug D10831
Also called: Susoctocog alfa (genetical recombination) (JAN); Obizur (TN)

## Properties
Type: Peptide
Sequence: AIRRYYLGAV ELSWDYRQSE LLRELHVDTR FPATAPGALP LGPSVLYKKT VFVEFTDQLF SVARPRPPWM GLLGPTIQAE VYDTVVVTLK NMASHPVSLH AVGVSFWKSS EGAEYEDHTS QREKEDDKVL PGKSQTYVWQ VLKENGPTAS DPPCLTYSYL SHVDLVKDLN SGLIGALLVC REGSLTRERT QNLHEFVLLF AVFDEGKSWH SARNDSWTRA MDPAPARAQP AMHTVNGYVN RSLPGLIGCH KKSVYWHVIG MGTSPEVHSI FLEGHTFLVR HHRQASLEIS PLTFLTAQTF LMDLGQFLLF CHISSHHHGG MEAHVRVESC AEEPQLRRKA DEEEDYDDNL YDSDMDVVRL DGDDVSPFIQ IRSVAKKHPK TWVHYISAEE EDWDYAPAVP SPSDRSYKSL YLNSGPQRIG RKYKKARFVA YTDVTFKTRK AIPYESGILG PLLYGEVGDT LLIIFKNKAS RPYNIYPHGI TDVSALHPGR LLKGWKHLKD MPILPGETFK YKWTVTVEDG PTKSDPRCLT RYYSSSINLE KDLASGLIGP LLICYKESVD QRGNQMMSDK RNVILFSVFD ENQSWYLAEN IQRFLPNPDG LQPQDPEFQA SNIMHSINGY VFDSLQLSVC LHEVAYWYIL SVGAQTDFLS VFFSGYTFKH KMVYEDTLTL FPFSGETVFM SMENPGLWVL GCHNSDLRNR GMTALLKVYS CDRDIGDYYD NTYEDIPGFL LSGKNVIEPR SFAQNSRPPS ASAPKPPVLR RHQRDISLPT FQPEEDKMDY DDIFSTETKG EDFDIYGEDE NQDPRSFQKR TRHYFIAAVE QLWDYGMSES PRALRNRAQN GEVPRFKKVV FREFADGSFT QPSYRGELNK HLGLLGPYIR AEVEDNIMVT FKNQASRPYS FYSSLISYPD DQEQGAEPRH NFVQPNETRT YFWKVQHHMA PTEDEFDCKA WAYFSDVDLE KDVHSGLIGP LLICRANTLN AAHGRQVTVQ EFALFFTIFD ETKSWYFTEN VERNCRAPCH LQMEDPTLKE NYRFHAINGY VMDTLPGLVM AQNQRIRWYL LSMGSNENIH SIHFSGHVFS VRKKEEYKMA VYNLYPGVFE TVEMLPSKVG IWRIECLIGE HLQAGMSTTF LVYSKECQAP LGMASGRIRD FQITASGQYG QWAPKLARLH YSGSINAWST KDPHSWIKVD LLAPMIIHGI MTQGARQKFS SLYISQFIIM YSLDGRNWQS YRGNSTGTLM VFFGNVDASG IKHNIFNPPI VARYIRLHPT HYSIRSTLRM ELMGCDLNSC SMPLGMQNKA ISDSQITASS HLSNIFATWS PSQARLHLQG RTNAWRPRVS SAEEWLQVDL QKTVKVTGIT TQGVKSLLSS MYVKEFLVSS SQDGRRWTLF LQDGHTKVFQ GNQDSSTPVV NALDPPLFTR YLRIHPTSWA QHIALRLEVL GCEAQDLY (Disulfide bridge: 154-180, 249-330, 528-554, 630-711, 948-974, 1015-1019, 1137-1285, 1290-1442)

## Efficacy
Bleeding suppressant, Replenisher (coagulation factor)

## Targets
F8* [HSA_VAR:2157v1]

## Pathways of the targets
Complement and coagulation cascades (hsa04610)

## Networks
Coagulation cascade (nt06514)

## Class
Blood modifier agent
DG02016  Hemostatics
DG02014  Blood coagulation accelerant
DG02013  Blood coagulation factor

## Classification
Anatomical Therapeutic Chemical (ATC) classification > B BLOOD AND BLOOD FORMING ORGANS > B02 ANTIHEMORRHAGICS > B02B VITAMIN K AND OTHER HEMOSTATICS > B02BD Blood coagulation factors > B02BD02 Coagulation factor VIII
Therapeutic category of drugs in Japan > 6  Agents against pathologic organisms and parasites > 63  Biological preparations > 634  Human blood preparations > 6349  Others
Drug groups > Blood modifier agent > DG02016  Hemostatics > DG02014  Blood coagulation accelerant > DG02013  Blood coagulation factor > DG00170  Blood coagulation factor VIII
Target-based classification of drugs > Not elsewhere classified > Organismal systems > Complement and coagulation > F8* [HSA_VAR:2157v1]
New drug approvals in Europe [br08329.html] > European public assessment reports (EPAR) authorised medicine
New drug approvals in Japan [br08318.html] > Drugs with new active ingredients
New drug approvals in the USA, Europe and Japan [br08328.html] > Approval dates by FDA, EMA and PMDA

## Comment
Therapeutic area: Hemophilia A
Therapeutic category: 6349
ATC code: B02BD02
Chemical structure group: DG00170
Product (DG00170): D08798<JP> D05409<JP> D10227<JP> D10539<JP> D10758<JP> D10759<JP> D10760<JP> D10771<JP> D10818<JP> D10831<JP> D10842<JP> D12441<JP>

## Cross-references
CAS: 1339940-90-7
PubChem: 319902631
